SynGO synapse annotation of Prrt1
GO-CAM causal activity model. Organism: Rattus norvegicus.
Rationale: PRRT1/SynDIG4 is a brain-specific type II transmembrane protein (extracellular C-terminus and intracellular N-terminus, Figure 2-3). Biochemical fractionation from adult rat brain tissue shows SynDIG4 is enriched in synaptosomes but not the postsynaptic density (Figure 8). Immunostaining in culture hippocampal neurons shows endogenous SynDIG4 protein is enriched at extrasynaptic sites along neuronal processes where is co-localizes with GluA1-AMPA receptors (Figure 9). Figure 1 demonstrates the specificity of the SynDIG4 antibody used in this study using COS cells and brain tissue. Table 1 describes conditions used for SynDIG4 antibodies and other antibodies used in this paper.. Experimental description: Biochemical fractionation: Brain tissue from 6 month old Sprague Dawley rat. Timed pregnant rats (RRID:RGD_70508) were purchased from Harlan. Rats were house and maintained in the animal facility at UC Davis. The use and maintenance of animals were carried out according to the guidelines set forth by UC Davis, the NIH, and the AALAC. Immunostaining of cultured neurons. Neurons from P0-P2 rat occipital cortex
Gene products: Prrt1

Annotated activities:
1. activity of Prrt1 [cell fractionation, cell-based assay, confocal microscopy, immunodetection assay, qualitative western immunoblotting: PMID 26660156]
   occurs in: postsynaptic membrane (part of glutamatergic synapse (part of hippocampal formation)) [PMID 26660156]